(R)-pantothenate biosynthesis in Alcanivorax borkumensis (strain ATCC 700651 / DSM 11573 / NCIMB 13689 / SK2)

Class: Cofactor biosynthesis

Sub-pathway: (R)-pantoate from 3-methyl-2-oxobutanoate
Step 1 of 2: 3-methyl-2-oxobutanoate hydroxymethyltransferase, gene panB (ABO_0337), UniProt Q0VSR3, EC 2.1.2.11
  (6R)-5,10-methylene-5,6,7,8-tetrahydrofolate + 3-methyl-2-oxobutanoate + H2O = 2-dehydropantoate + (6S)-5,6,7,8-tetrahydrofolate [RHEA:11824]
  Cofactors: Mg(2+)
  Location: Cytoplasm
  Evidence for the pathway: by sequence model

Sub-pathway: beta-alanine from L-aspartate
Step 1 of 1: Aspartate 1-decarboxylase, gene panD (ABO_0335), UniProt Q0VSR5, EC 4.1.1.11
  L-aspartate + H(+) = beta-alanine + CO2 [RHEA:19497]
  Cofactors: pyruvate
  Location: Cytoplasm
  Function: Catalyzes the pyruvoyl-dependent decarboxylation of aspartate to produce beta-alanine.
  Evidence for the pathway: by sequence model

Sub-pathway: (R)-pantothenate from (R)-pantoate and beta-alanine
Step 1 of 1: Pantothenate synthetase, gene panC (ABO_0336), UniProt Q0VSR4, EC 6.3.2.1
  (R)-pantoate + beta-alanine + ATP = (R)-pantothenate + AMP + diphosphate + H(+) [RHEA:10912]
  Location: Cytoplasm
  Function: Catalyzes the condensation of pantoate with beta-alanine in an ATP-dependent reaction via a pantoyl-adenylate intermediate.
  Evidence for the pathway: by sequence model
